Pexmetinib suppresses osteoclast formation and breast cancer induced osteolysis via P38/STAT3 signal pathway
Pexmetinib suppresses osteoclast formation and breast cancer induced osteolysis via P38/STAT3 signal pathway. Zhiwei Jie, et al. J Bone Oncol. 2022 Aug;35:100439. PMC9253705, F7

Pexmetinib suppresses osteoclast formation and breast cancer metastasis via P38/STAT3 signal pathway. A graph abstract showing the working model of the role of Pexmetinib in inhibiting osteoclastogenesis and breast cancer metastasis.

Possible Homo sapiens genes, matched automatically to the figure's text: NFATC1, 100187907, CTSK, STAT3, MMP2
